L-lysine biosynthesis via DAP pathway in Staphylococcus epidermidis (strain ATCC 12228 / FDA PCI 1200)

Class: Amino-acid biosynthesis

Sub-pathway: (S)-tetrahydrodipicolinate from L-aspartate
Step 3 of 4: 4-hydroxy-tetrahydrodipicolinate synthase, gene dapA (SE_1075), UniProt Q8CP96, EC 4.3.3.7
  L-aspartate 4-semialdehyde + pyruvate = (2S,4S)-4-hydroxy-2,3,4,5-tetrahydrodipicolinate + H2O + H(+) [RHEA:34171]
  Location: Cytoplasm
  Function: Catalyzes the condensation of (S)-aspartate-beta-semialdehyde [(S)-ASA] and pyruvate to 4-hydroxy-tetrahydrodipicolinate (HTPA).
  Evidence for the pathway: by sequence model
Step 4 of 4: 4-hydroxy-tetrahydrodipicolinate reductase, gene dapB (SE_1076), UniProt Q8CP95, EC 1.17.1.8
  (S)-2,3,4,5-tetrahydrodipicolinate + NAD(+) + H2O = (2S,4S)-4-hydroxy-2,3,4,5-tetrahydrodipicolinate + NADH + H(+) [RHEA:35323]
  (S)-2,3,4,5-tetrahydrodipicolinate + NADP(+) + H2O = (2S,4S)-4-hydroxy-2,3,4,5-tetrahydrodipicolinate + NADPH + H(+) [RHEA:35331]
  Location: Cytoplasm
  Evidence for the pathway: by sequence model

Sub-pathway: LL-2,6-diaminopimelate from (S)-tetrahydrodipicolinate (acetylase route)
Step 1 of 3: 2,3,4,5-tetrahydropyridine-2,6-dicarboxylate N-acetyltransferase, gene dapH (SE_1077), UniProt Q8CSM7, EC 2.3.1.89
  (S)-2,3,4,5-tetrahydrodipicolinate + acetyl-CoA + H2O = L-2-acetamido-6-oxoheptanedioate + CoA [RHEA:13085]
  Function: Catalyzes the transfer of an acetyl group from acetyl-CoA to tetrahydrodipicolinate.
  Evidence for the pathway: by sequence model

Sub-pathway: LL-2,6-diaminopimelate from (S)-tetrahydrodipicolinate (succinylase route)
Step 3 of 3: Succinyl-diaminopimelate desuccinylase, gene dapE (SE_0216), UniProt Q8CQC2, EC 3.5.1.18
  N-succinyl-(2S,6S)-2,6-diaminopimelate + H2O = (2S,6S)-2,6-diaminopimelate + succinate [RHEA:22608]
  Cofactors: Zn(2+), Co(2+)
  Evidence for the pathway: by similarity
